Left side:
- 15-deoxy-Delta(12,14)-prostaglandin J2 [15-deoxy-Δ12,14-prostaglandin J2(1−)]: CHEBI:85236; formula C20H27O3, charge -1; SMILES CCCCC/C=C/C=C1/C(=O)C=C[C@@H]1C/C=C\CCCC(=O)[O-]
- glutathione [glutathionate(1−)]: CHEBI:57925; formula C10H16N3O6S, charge -1; SMILES [NH3+][C@@H](CCC(=O)N[C@@H](CS)C(=O)NCC(=O)[O-])C(=O)[O-]
Right side:
- 15-deoxy-Delta(12,14)-prostaglandin J2-S-(R)-glutathione [15-deoxy-Δ12,14-prostaglandin J2-S-glutathione conjugate(2−)]: CHEBI:194498; formula C30H43N3O9S, charge -2; SMILES CCCCC/C=C/C=C1/C(=O)CC(SC[C@H](NC(=O)CC[C@H]([NH3+])C(=O)[O-])C(=O)NCC(=O)[O-])[C@@H]1C/C=C\CCCC(=O)[O-]
Reaction SMILES (left to right): CCCCC/C=C/C=C1/C(=O)C=C[C@@H]1C/C=C\CCCC(=O)[O-].[NH3+][C@@H](CCC(=O)N[C@@H](CS)C(=O)NCC(=O)[O-])C(=O)[O-]>>CCCCC/C=C/C=C1/C(=O)CC(SC[C@H](NC(=O)CC[C@H]([NH3+])C(=O)[O-])C(=O)NCC(=O)[O-])[C@@H]1C/C=C\CCCC(=O)[O-]
Status: approved, chemically balanced.

Enzymes curated in Swiss-Prot (3 proteins, 3 organisms):
- Homo sapiens (Human): MGST3, Glutathione S-transferase 3, mitochondrial (O14880; physiological direction left-to-right; experimental; PMID:36370807)
- Bos taurus (Bovine): MGST3, Glutathione S-transferase 3, mitochondrial (Q3T100; physiological direction left-to-right; by similarity)
- Mus musculus (Mouse): Mgst3, Glutathione S-transferase 3, mitochondrial (Q9CPU4; physiological direction left-to-right; by similarity)

Literature: PMID:36370807

These participants make up RHEA:75963: 15-deoxy-Delta(12,14)-prostaglandin J2 + glutathione = 15-deoxy-Delta(12,14)-prostaglandin J2-S-(R)-glutathione
